beta-D-GalNAc-(1->3)-alpha-D-Gal-(1->4)-beta-D-Gal-(1->3)-alpha-D-GalNAc-PP-Und (cpd47308) in ModelSEED biochemistry

formula C83H136N2O27P2, charge -2, mass 1655.932; SMILES CC(=O)N[C@H]1[C@H](O[C@H]2[C@@H](O)[C@@H](CO)O[C@H](O[C@@H]3[C@H](O)[C@@H](O)[C@H](O[C@H]4[C@@H](O)[C@@H](CO)O[C@H](OP(=O)([O-])OP(=O)([O-])OC/C=C(/C)CC/C=C(/C)CC/C=C(/C)CC/C=C(/C)CC/C=C(/C)CC/C=C(/C)CC/C=C(/C)CC/C=C(/C)CC/C=C(\C)CC/C=C(\C)CCC=C(C)C)[C@@H]4NC(C)=O)O[C@@H]3CO)[C@@H]2O)O[C@H](CO)[C@H](O)[C@@H]1O; InChIKey SWPJAOJNEOJQBN-ROYHWACGSA-L

Synonyms: N-acetyl-beta-D-galactosaminyl-(1->3)-alpha-D-galactopyranosyl-(1->4)-beta-D-galactosyl-(1->3)-N-acetyl-alpha-D-galactosaminyl-diphospho-ditrans,octacis-undecaprenol

MetaCyc CPD-23892

Formed in:
- UDP-GalNAc + alpha-D-Gal-(1->4)-beta-D-Gal-(1->3)-alpha-D-GalNAc-diphospho-ditrans,octacis-undecaprenol <=> UDP + H+ + beta-D-GalNAc-(1->3)-alpha-D-Gal-(1->4)-beta-D-Gal-(1->3)-alpha-D-GalNAc-PP-Und (rxn59777)
Consumed in:
- UDP-N-acetylglucosamine + beta-D-GalNAc-(1->3)-alpha-D-Gal-(1->4)-beta-D-Gal-(1->3)-alpha-D-GalNAc-PP-Und <=> UDP + H+ + alpha-D-GlcNAc-(1->3)-beta-D-GalNAc-(1->3)-alpha-D-Gal-(1->4)-beta-D-Gal-(1->3)-alpha-D-GalNAc-PP-Und (rxn60541)